# Probable phosphoglycerate mutase YOR283W (YOR283W, UniProt Q12040); also called Phosphoglyceromutase YOR283W

Organism: Saccharomyces cerevisiae S288C
EC: 3.1.3.-
Location: Cytoplasm. Nucleus
General function: Involved in catalytic activity
Specific function: Catalyzes the interconversion of 2-phosphoglycerate and 3-phosphoglycerate

## Reactions
2,3-bisphospho-D-glyceric acid + water <=> 3-Phosphoglyceric acid + phosphate

## Pathways
Glycolysis I (PW002386); Glycolysis / Gluconeogenesis (ec00010); Methane metabolism (ec00680)

## Metabolites
3-Phosphoglyceric acid; 2,3-bisphospho-D-glyceric acid; 2-phospho-D-glyceric acid; 3-phospho-D-glyceric acid; water; phosphate; 2-phospho-d-glycerate

## Gene Ontology
Function: catalytic activity
Process: metabolic process

## References
PMID 8896271, PMID 9169874, PMID 14562095, PMID 14562106